Relations of Homo sapiens FERMT3 in PhosphoSitePlus, through Pathway Commons

FERMT3 has its phosphorylation controlled by PRKCA [PMID 23749302, 25609252, 32730588].